Asparagine metabolism in Saccharomyces cerevisiae S288C
Subsystem of OptFlux repository model iTO977, a genome-scale metabolic model of Saccharomyces cerevisiae S288C. It holds 1 reaction and 5 genes.

1. L-asparaginase 1, EC 3.5.1.1
   L-asparagine_C4H8N2O3 → L-aspartate_C4H7NO4 + NH3_H3N  (cytoplasm)
   Genes: (((ASP1 or ASP3-1) or ASP3-2) or ASP3-3) or ASP3-4

Genes: ASP1, ASP3-1, ASP3-2, ASP3-3, ASP3-4